One subsystem of iNRG857_1313, a genome-scale metabolic model of Escherichia coli O83:H1 str. NRG 857C: 1 reaction and 1 gene.

reaction | equation | compartment | EC | gene rule | PMID
Deoxyadenylate kinase | ATP + DAMP <-> ADP + DADP | cytosol | 2.7.4.11, 2.7.4.13, 2.7.4.3 | adk [NRG857_02245] | -

Subsystem: purine metabolism